Organism: Homo sapiens
Source: iPTMnet

Substrates (phosphorylation sites) (6):
- RABEP2 (rabaptin, RAB GTPase binding effector protein 2): S200 (UniProt); PMID 29247183
- RICTOR (RPTOR independent companion of MTOR complex 2): T1695 (UniProt); PMID 25897075
- GYS1 (glycogen synthase 1): S653 (UniProt); PMID 35690592
- DNM2 (dynamin 2): S848 (UniProt); PMID 36445308
- NBR1 (NBR1 autophagy cargo receptor): T586 (UniProt); PMID 24879152
- MCL1 (MCL1 apoptosis regulator, BCL2 family member): S159 (UniProt); PMID 16543145

Enzyme: GSK3-alpha
